polihexanide
Danio rerio, Comparative Toxicogenomics Database, MeSH C031233

Polihexanide results in increased expression of mRNA:
- ddit3 (PMID 28236482)

Effects on cell and tissue processes:
- Benzalkonium Compounds promotes the reaction [Glutaral affects the reaction [polihexanide results in increased negative regulation of cell population proliferation]], in Liver, Cell Line (PMID 28236482)
- Benzalkonium Compounds promotes the reaction [polihexanide affects the reaction [Glutaral results in increased negative regulation of cell population proliferation]], in Liver, Cell Line (PMID 28236482)
- Benzalkonium Compounds promotes the reaction [polihexanide results in increased negative regulation of cell population proliferation], in Liver, Cell Line (PMID 28236482)
- Glutaral affects the reaction [polihexanide results in increased negative regulation of cell population proliferation], in Liver, Cell Line (PMID 28236482)
- Glutaral promotes the reaction [Benzalkonium Compounds promotes the reaction [polihexanide results in increased negative regulation of cell population proliferation]], in Liver, Cell Line (PMID 28236482)
- Glutaral promotes the reaction [polihexanide promotes the reaction [Benzalkonium Compounds results in increased negative regulation of cell population proliferation]], in Liver, Cell Line (PMID 28236482)
- polihexanide affects the reaction [Benzalkonium Compounds results in increased negative regulation of cell population proliferation], in Liver, Cell Line (PMID 28236482)
- polihexanide affects the reaction [Glutaral results in increased negative regulation of cell population proliferation], in Liver, Cell Line (PMID 28236482)
- polihexanide promotes the reaction [Benzalkonium Compounds promotes the reaction [Glutaral results in increased negative regulation of cell population proliferation]], in Liver, Cell Line (PMID 28236482)
- polihexanide promotes the reaction [Glutaral promotes the reaction [Benzalkonium Compounds results in increased negative regulation of cell population proliferation]], in Liver, Cell Line (PMID 28236482)
- polihexanide results in increased negative regulation of cell population proliferation, in Liver, Cell Line (PMID 28236482)
